Reaction: PMF (MNXM01) [side 1] + D-ribose (MNXM1108051) [side 1] = PMF (MNXM01) [side 2] + beta-D-ribopyranose (MNXM732914) [side 2]
Mass and charge balanced. Transport between compartments.
Compounds:
- PMF (MNXM01; mnx:PMF), H, charge 1, SMILES [H+]
- D-ribose (MNXM1108051; chebi:47013), C5H10O5, charge 0, SMILES OC[C@H]1OC(O)[C@H](O)[C@@H]1O
- beta-D-ribopyranose (MNXM732914; chebi:27476), C5H10O5, charge 0, SMILES O[C@@H]1[C@H](O)[C@H](O)CO[C@H]1O

The same reaction in each source database:
- ModelSEED: H+ [outside] + Ribose [outside] = H+ [inside] + D-Ribose [inside]

Names: ribose ABC transporter permease protein; rll_390

Source identifiers: ModelSEED rxn11277
MetaNetX MNXR136583
